EC 5.1.99.4: alpha-methylacyl-CoA racemase

Class: Isomerases (EC 5.-.-.-) > Racemases and epimerases (EC 5.1.-.-) > Acting on other compounds (EC 5.1.99.-)
Reaction catalysed:
- a (2S)-2-methylacyl-CoA = a (2R)-2-methylacyl-CoA
Rhea reactions: a (2S)-2-methylacyl-CoA = a (2R)-2-methylacyl-CoA (RHEA:12657)
Comments:
- alpha-methyl-branched acyl-CoA derivatives with chain lengths of more than C10 are substrates.
- Also active toward some aromatic compounds (e.g. ibuprofen) and bile acid intermediates, such as trihydroxycoprostanoyl-CoA.
- Not active toward free acids.
Pathways recorded on its proteins:
- Lipid metabolism; bile acid biosynthesis (3)
- Lipid metabolism; fatty acid metabolism (3)

Swiss-Prot proteins (4 in 4 organisms):
- Homo sapiens (Human): AMACR (Q9UHK6)
- Mus musculus (Mouse): Amacr (O09174)
- Mycobacterium tuberculosis (strain ATCC 25618 / H37Rv): mcr (O06543)
- Rattus norvegicus (Rat): Amacr (P70473)
